Taurine and hypotaurine metabolism in Staphylococcus aureus
Subsystem of Staphylococcus aureus N315 (BioModels MODEL2007150001), a genome-scale metabolic model of Staphylococcus aureus. It holds 5 reactions and 6 genes.
The model assigns no subsystems; reactions are grouped by the KEGG pathway of their KEGG reaction, so a group may be only a fragment of its pathway.

reaction | equation | compartment | EC | gene rule | PMID
R00396: L-Alanine:NAD+ oxidoreductase (deaminating) | L-Alanine + NAD+ + H2O ⇌ Pyruvate + Ammonia + NADH + H+ | cytosol | 1.4.1.1 | SA1272 or SA1531 | -
R00243: L-Glutamate:NAD+ oxidoreductase (deaminating) | L-Glutamate + NAD+ + H2O ⇌ 2-Oxoglutarate + Ammonia + NADH + H+ | cytosol | 1.4.1.2, 1.4.1.3, 1.4.1.14 | SA0819 | -
R00230: Acetyl-CoA:orthophosphate acetyltransferase | Acetyl-CoA + Orthophosphate ⇌ CoA + Acetyl phosphate | cytosol | 2.3.1.8 | SA0545 | -
R00315: ATP:acetate phosphotransferase | ATP + Acetate ⇌ ADP + Acetyl phosphate | cytosol | 2.7.2.1, 2.7.2.15 | SA1533 | -
R01687: (5-Glutamyl)-peptide:amino-acid 5-glutamyltransferase | (5-L-Glutamyl)-peptide + Taurine ⇌ Peptide + 5-L-Glutamyl-taurine | cytosol | 2.3.2.2 | SA0202 | -

Genes: SA1272, SA1531, SA0819, SA0545, SA0202, SA1533